Pathogenesis of acne and the mechanism of action of P
Saponins of Paris polyphylla for the Improvement of Acne: Anti-Inflammatory, Antibacterial, Antioxidant and Immunomodulatory Effects. Luyao Li, et al. Molecules. 2024 Apr;29(8). PMC11052371, F3

Diagram of the pathogenesis of acne and the mechanism of action of P. polyphylla. Inflammatory response, immune regulation, sebum dysfunction, microbial colonization and follicular hyperkeratosis are the driving factors in the development of acne. Peptidoglycan from P. acnes stimulates signaling in signaling pathways by binding to TLR2, promoting the differentiation of monocytes into macrophages, and resulting in another large production of inflammatory factors, inflammatory mediators and angiogenic factors. At the same time, by promoting the differentiation of effector T cells into Th1/2/17, it inhibits the production of IL-2 and IFN-γ and promotes the production of the related factors IL-17 and IL-4, thus causing a disruption of the patient’s immune system. Androgens induce lipid synthesis by upregulating PI3K/AKt/mTOR, downregulating the Wnt/β-catenin signalling pathway and thus stimulating SREBP-1 production. As acne causes the production of IL-1α, which promotes the expression of K6/K16, it promotes the proliferation and differentiation of keratin-forming cells and induces the production of follicular hyperkeratosis. P. polyphylla can inhibit the production of inflammatory factors and angiogenic factors by suppressing related signaling, as well as modulating the immune system by promoting the production of IL-2 and IFN-γ and inhibiting IL-17 and IL-4. Secondly, P. polyphylla can promote Wnt/β-catenin signaling and inhibit PI3K/AKt signaling, a signaling pathway involved in lipid synthesis. Finally, P. polyphylla has an inhibitory effect on K6/K16 and regulates hair follicle hyperkeratosis. The red arrows indicate the promoting effect of P. polyphylla and the black arrows indicate the inhibiting effect of P. polyphylla

Candidate Homo sapiens genes, from OCR of the figure and alias matching: CD4, CD36, FGF10, FGF7, FGFR2, CTNNB1, MTOR, PGF, VCAM1, ICAM1
